LILRA1: pathway-derived functional interactions
Reactome functional interaction network. Organism: Homo sapiens.

- LILRA1 is functionally linked, without direction, to [same complex, shared input] B2M.